Benzenaminium, 4,4'-(3-oxo-1,5-pentanediyl)bis(N,N-dimethyl-N-2-propenyl-), Dibromide
Schistosoma mansoni, Comparative Toxicogenomics Database, MeSH D002093

Benzenaminium, 4,4'-(3-oxo-1,5-pentanediyl)bis(N,N-dimethyl-N-2-propenyl-), Dibromide results in decreased activity of protein:
- ACHE (PMID 15811534)
